Gossypol
Rattus norvegicus, Comparative Toxicogenomics Database, MeSH D006072

Gossypol results in increased activity of protein:
- Alas1, Hmox1 (PMID 15027808)

Gossypol results in decreased expression of protein:
- Cdh2, Gja1 (PMID 15082077)

Interactions in context:
- chromium protoporphyrin IX promotes the reaction [Gossypol results in increased activity of ALAS1 protein] (PMID 15027808)
- [Gossypol co-treated with Methyltestosterone co-treated with Ethinyl Estradiol] results in increased expression of BAX mRNA (PMID 15451339)
- [Gossypol co-treated with Methyltestosterone co-treated with Ethinyl Estradiol] results in increased expression of CASP3 mRNA (PMID 15451339)
- [Gossypol co-treated with Methyltestosterone co-treated with Ethinyl Estradiol] results in increased expression of CASP9 mRNA (PMID 15451339)
- [Gossypol co-treated with Methyltestosterone co-treated with Ethinyl Estradiol] results in increased expression of FAS mRNA (PMID 15451339)
- chromium protoporphyrin IX inhibits the reaction [Gossypol results in increased activity of HMOX1 protein] (PMID 15027808)
- Gossypol inhibits the reaction [PRL protein results in increased activity of OTC protein] (PMID 3097147)
- Gossypol inhibits the reaction [Tetradecanoylphorbol Acetate results in increased activity of OTC protein] (PMID 3097147)

Effects on cell and tissue processes:
- Gossypol results in increased autophagy, in Astrocytes, Cells, Cultured (PMID 20587533)
- Gossypol inhibits the reaction [PRL protein results in increased cell population proliferation], in Lymph Nodes, Cell Line, Tumor (PMID 3097147)
- Gossypol inhibits the reaction [Tetradecanoylphorbol Acetate results in increased cell population proliferation], in Lymph Nodes, Cell Line, Tumor (PMID 3097147)
